READ pathways (p53 signaling pathway, intestinal immune network for IgA production, and colorectal cancer pathway) enriched in DEmRNAs during READ
Screening key lncRNAs for human rectal adenocarcinoma based on lncRNA‐mRNA functional synergistic network. Xiongwen Zhu, et al. Cancer Med. 2019 Jul;8(8):3875-3891. PMC6639256, F7

READ pathways (p53 signaling pathway, intestinal immune network for IgA production, and colorectal cancer pathway) enriched in DEmRNAs during READ. The red and green rectangles represent components regulated by DEmRNAs that are enriched in READ

Candidate Homo sapiens genes, from OCR of the figure and alias matching: ATM, AN, APC, BAD, LATD
